Pathway figure: Analysis of gene pathways for MENT, LH alone or in combination (MENT+LH) to regulate steroidogenesis
Paper: Androgen and Luteinizing Hormone Stimulate the Function of Rat Immature Leydig Cells Through Different Transcription Signals. Xiaoheng Li, et al. Front Endocrinol (Lausanne). 2021;12:599149. PMC8011569, Figure 4
Text mining of the figure suggests these Homo sapiens genes: CYP11A1, FDX1, FDXR, STAR, HSD3B1, CYP17A1, HSD17B3, HSD17B4, HSD17B8, SRD5A1

Caption: Analysis of gene pathways for MENT, LH alone or in combination (MENT+LH) to regulate steroidogenesis. Red indicates up-regulated genes; green indicates down-regulated genes. Solid arrow indicates androgen synthesis pathway; Dash arrow indicates steroid metabolism; Double arrows indicates transport of cholesterol.
